sulfoacetaldehyde acetyltransferase
KEGG ortholog K03852
Symbol: xsc
EC: 2.3.3.15

Reactions catalysed:
  Sulfoacetaldehyde + Orthophosphate <=> Acetyl phosphate + Sulfite (R05651)

Pathways:
  Taurine and hypotaurine metabolism (map00430)
  Metabolic pathways (map01100)

Functional classification:
  Enzymes > 2. Transferases > 2.3  Acyltransferases > 2.3.3  Acyl groups converted into alkyl groups on transfer > 2.3.3.15  sulfoacetaldehyde acetyltransferase

Cross-references:
  GO: 0050487

References:
  Ruff J et al. Sulphoacetaldehyde acetyltransferase yields acetyl phosphate: purification from Alcaligenes defragrans and gene clusters in taurine degradation. Biochem J 369:275-85 (2003) doi:10.1042/BJ20021455
